Reaction: CMP-N-glycoloylneuraminate <=> Glycolipid
KEGG reaction R04289

## Equation
CMP-N-glycoloylneuraminate <=> Glycolipid

## Compounds
CMP-N-glycoloylneuraminate (C03691, C20H31N4O17P)
Glycolipid (C05005)
